PathWhiz reactions with no enzyme recorded

Carbamazepine 2,3-epoxide => 3-Hydroxycarbamazepine
4-ene-Valproic acid => 2-Propyl-2,4-pentadienoic acid
4-Hydroxyvalproic acid => 2-n-Propyl-4-oxopentanoic acid
2-n-Propyl-4-oxopentanoic acid => 2-Propylsuccinic acid
Lidocaine => 2,6-Dimethylaniline
Monoethylglycinexylidide => 2,6-Dimethylaniline
3-Hydroxylidocaine => 3-Hydroxymonoethylglycinexylidide
Monoethylglycinexylidide => 3-Hydroxymonoethylglycinexylidide
Monoethylglycinexylidide => Glycinexylidide
2-Hydroxyclomipramine => 2-hydroxydesmethyl clomipramine
2-hydroxydesmethyl clomipramine => 2-hydroxydesmethyl clomipramine glucuronide
Paraxanthine => 1-Methylxanthine
Glycinexylidide => 2,6-Dimethylaniline
2,6-Dimethylaniline => 2-Amino-3-methylbenzoate
2,6-Dimethylaniline => 4-Hydroxy-2,6-dimethylaniline
2-Hydroxyclomipramine => 2-hydroxyclomipramine glucuronide
N,N-Didesmethyltramadol => N,N,O-Tridesmethyltramadol
N,O-Didesmethyltramadol => N,N,O-Tridesmethyltramadol
Adenosine triphosphate => Adenosine monophosphate + Pyrophosphate
2-hydroxydesipramine => 2-Hydroxy-desipramine glucuronide
2-hydroxyimipramine => 2-Hydroxy-imipramine glucuronide
N-Desmethyldoxepin => Didesmethyl doxepin
Doxepin => Doxepin-N-oxide
(E)-2-hydroxydoxepin => (E)-2-Hydroxydoxepin glucuronide
Oxcarbazepine => 10-Hydroxycarbazepine
10-Hydroxycarbazepine => 10,11-Dihydroxycarbamazepine
(E)-2-hydroxydoxepin => (E)-2-Hydroxy-N-desmethyldoxepin
(E)-2-Hydroxy-N-desmethyldoxepin => Hydroxydesmthyl doxepin glucuronide
Doxepin-N-oxide => Doxepin N-oxide glucuronide
N,O-Didesmethylvenlafaxine => N,O-Didesmethylvenlafaxine glucuronide
N,O-Didesmethylvenlafaxine => N,N,O-Tridesmethylvenlafaxine
O-Desmethylvenlafaxine => O-Desmethylvenlafaxine glucuronide
Venlafaxine => ATP-binding cassette, sub-family B (MDR/TAP), member 1
O-Desmethylvenlafaxine => ATP-binding cassette, sub-family B (MDR/TAP), member 1
ATP-binding cassette, sub-family B (MDR/TAP), member 1 => Sodium-dependent noradrenaline transporter + Sodium-dependent serotonin transporter
Nicotine => Nornicotine
Nornicotine => Norcotinine
Hydroxycotinine => trans-3-Hydroxycotinine glucuronide
Cotinine => Cotinine N-oxide
Cotinine => 5'-Hydroxycotinine
Doxorubicin => Doxorubicine hydroxyaglycone
Doxorubicine hydroxyaglycone => Doxorubicinol hydroxyaglycone
Pyridostigmine => Pyridine N-oxide glucuronide
Sorafenib => Sorafenib metabolite M3
Sorafenib => Sorafenib metabolite M4
Sorafenib metabolite M4 => Sorafenib metabolite M5
Sorafenib N-oxide + Sorafenib metabolite M3 => Sorafenib metabolite M1
Rosiglitazone => N-Despyridinyl rosiglitazone
N-desmethylrosiglitazone => N-Desmethyl-p-hydroxyrosiglitazone
N-desmethylrosiglitazone => N-Desmethyl-O-hydroxy rosiglitazone
ortho-hydroxyrosiglitazone => N-Desmethyl-O-hydroxy rosiglitazone
para-hydroxyrosiglitazone => p-O-sulfate rosiglitazone
para-hydroxyrosiglitazone => N-Desmethyl-p-hydroxyrosiglitazone
N-Desmethyl-p-hydroxyrosiglitazone => N-Desmethyl-p-O-sulfate rosiglitazone
N-desmethylrosiglitazone => N-desmethyl glucuronide rosiglitazone
N-Desmethyl-O-hydroxy rosiglitazone => N-Desmethyl-o-O-sulfate rosiglitazone
Fluoxetine => Fluoxetine glucuronide
Norfluoxetine => Norfluoxetine glucuronide
Doxorubicin-semiquinone => Doxorubicin
Azathioprine => Mercaptopurine + 1-Methyl-4-nitroimidazole
para-hydroxyrosiglitazone => p-O-glucuronide rosiglitazone
Rosiglitazone => Phenoxyacetic acid derivative
Lamivudine-diphosphate => Lamivudine-monophosphate
Lamivudine-triphosphate => Lamivudine-diphosphate
Lamivudine-diphosphate-ethanolamine => Lamivudine-monophosphate
Vasopressin V2 receptor bound to G protein complex + Guanosine triphosphate => Vasopressin V2 receptor + Guanine nucleotide-binding protein alpha + Guanine nucleotide-binding protein gamma-beta + Guanosine diphosphate
Adenylate cyclase type 2 => cAMP + Pyrophosphate
Guanine nucleotide-binding protein alpha + Guanine nucleotide-binding protein gamma-beta + Prostaglandin D2 receptor + Guanosine triphosphate => Guanine nucleotide-binding protein gamma-beta + Guanine nucleotide-binding protein alpha + Prostaglandin D2 receptor + Guanosine diphosphate
Follicle-stimulating hormone receptor bound to G protein complex + Guanosine triphosphate => Guanine nucleotide-binding protein gamma-beta + Guanine nucleotide-binding protein alpha + Follicle-stimulating hormone receptor + Guanosine diphosphate
α-Hydroxytamoxifen => α-Hydroxy-tamoxifen-O-glucuronide
Endoxifen => Norendoxifen
Methylmalonic acid => R-Methylmalonyl-CoA
Perindopril => Perindoprilat
Perindoprilat => Perindoprilat glucuronide
[thyroglobulin]-3,5,3'-triiodo-L-thyronine => Thyroglobulin + Liothyronine
[thyroglobulin]-thyroxine => Thyroglobulin + Thyroxine
Malonyl-CoA <=> Malonyl-CoA semialdehyde
Phenytoin arene-oxide => Hydroxyphenytoin
Phenytoin dihydrodiol => Phenytoin catechol
L-Proline => D-Proline
4-ene-Valproic acid CoA => 2,4-diene-Valproic acid-CoA
Valproic acid CoA => Valproyl-dephospho-CoA
2-ene-Valproic acid => 3-ene-valproic acid
3-ene-valproic acid => 2,3-diene-Valproic acid-CoA
2-ene-Valproic acid CoA => 3-ene-Valproic acid CoA
3-ene-Valproic acid CoA => 2,3-diene-Valproic acid-CoA
Riboflavin => Dimethylbenzimidazole
Sorafenib N-oxide => Sorafenib N-oxide glucuronide 
Betazole => Histamine H2 receptor
Abacavir => Carbovir Triphosphate
Didanosine => Dideoxyadenosine Triphosphate
Lamivudine => Lamivudine-triphosphate
Zalcitabine => Dideoxycytidine 5'-Triphosphate
Zidovudine => Zidovudine 5'-Triphosphate
[Guanine nucleotide-binding protein G(q):Guanosine diphosphate] + Guanosine triphosphate => [Guanine nucleotide-binding protein G(q):Guanosine triphosphate] + Guanosine diphosphate
Chorismate => isochorismate
isochorismate => (2S,3S)-2,3-dihydroxy-2,3-dihydrobenzoate
5-Methylhex-4-enoyl-CoA => (2E)-5-Methylhexa-2,4-dienoyl-CoA
Irinotecan => APC
Adenosine triphosphate + L-Alanine + tRNA(Ala) => Adenosine monophosphate + Pyrophosphate + L-Alanyl-tRNA(Ala)
Adenosine triphosphate + Pyruvic acid + Hydrogen carbonate => Adenosine diphosphate + Phosphate + Oxalacetic acid
L-Alanine + Glyoxylic acid <=> Glycine + Pyruvic acid
L-Glutamic γ-semialdehyde => Water + Hydrogen Ion + 1-Pyrroline-5-carboxylic acid
Palmityl-CoA + L-Carnitine <=> L-Palmitoylcarnitine + Coenzyme A
3-Hydroxyhexadecanoyl-CoA <=> (2E)-Hexadecenoyl-CoA + Water
3-Hydroxyhexadecanoyl-CoA + NAD <=> 3-Oxohexadecanoyl-CoA + NADH + Hydrogen Ion
Palmitic acid + Adenosine triphosphate + Coenzyme A => Palmityl-CoA + Adenosine monophosphate + Pyrophosphate
3-Hydroxytetradecanoyl-CoA <=> (2E)-Tetradecenoyl-CoA + Water
3-Hydroxytetradecanoyl-CoA + NAD <=> 3-Oxotetradecanoyl-CoA + NADH + Hydrogen Ion
3-Hydroxydodecanoyl-CoA + NAD <=> 3-Oxododecanoyl-CoA + NADH + Hydrogen Ion
3-Hydroxydecanoyl-CoA <=> (2E)-Decenoyl-CoA + Water
3-Hydroxydecanoyl-CoA + NAD <=> 3-Oxodecanoyl-CoA + Hydrogen Ion + NADH
3-Hydroxyoctanoyl-CoA <=> (2E)-Octenoyl-CoA + Water
3-Hydroxyoctanoyl-CoA + NAD <=> 3-Oxooctanoyl-CoA + Hydrogen Ion + NADH
Hexanoyl-CoA + electron-transfer flavoprotein => (2E)-Hexenoyl-CoA + Reduced electron-transfer flavoprotein
3-Hydroxyhexanoyl-CoA <=> (2E)-Hexenoyl-CoA + Water
3-Hydroxyhexanoyl-CoA + NAD <=> 3-Oxohexanoyl-CoA + NADH + Hydrogen Ion
Butyryl-CoA + electron-transfer flavoprotein <=> Crotonoyl-CoA + Reduced electron-transfer flavoprotein
3-Hydroxybutyryl-CoA <=> Crotonoyl-CoA + Water
2 Acetyl-CoA <=> Acetoacetyl-CoA + Coenzyme A
Glutaryl-CoA => Crotonoyl-CoA + Carbon dioxide
3-Hydroxybutyryl-CoA + NAD <=> Acetoacetyl-CoA + NADH + Hydrogen Ion
Palmityl-CoA + electron-transfer flavoprotein => (2E)-Hexadecenoyl-CoA + Reduced electron-transfer flavoprotein
Tetradecanoyl-CoA  + electron-transfer flavoprotein => (2E)-Tetradecenoyl-CoA + Reduced electron-transfer flavoprotein
Lauroyl-CoA + electron-transfer flavoprotein => (2E)-Tetradecenoyl-CoA + Reduced electron-transfer flavoprotein
3-Hydroxydodecanoyl-CoA => (2E)-Tetradecenoyl-CoA + Water
Decanoyl-CoA + electron-transfer flavoprotein => (2E)-Decenoyl-CoA + Reduced electron-transfer flavoprotein
Octanoyl-CoA + electron-transfer flavoprotein => (2E)-Octenoyl-CoA + Reduced electron-transfer flavoprotein
acetoacetyl-[acp]  => 3-Oxoacyl-[acyl-carrier protein]
dodecanoyl-[acp]  + Water => a holo-[acyl-carrier protein] + Hydrogen Ion + Dodecanoic acid
palmitoyl-[acp] + Water => a holo-[acyl-carrier protein] + Hydrogen Ion + Palmitic acid
Polyvidone => Cytochrome P450 2J2
a 2,3,4-saturated fatty acyl CoA  + Hydrogen Ion + an oxidized electron-transfer flavoprotein  => Reduced electron-transfer flavoprotein + a trans-2-enoyl-CoA 
NADP + Water => Phosphate + NAD